smarcd3b (ZFIN:ZDB-GENE-080509-2)
GO-CAM causal activity model. Organism: Danio rerio.

Annotated activities:
- smarcd3b acts causally upstream of or within determination of left/right symmetry [mutant phenotype: PMID 17210915]
- smarcd3b acts causally upstream of or within cardiac muscle cell differentiation [genetic interaction: PMID 21715426]
- smarcd3b acts causally upstream of or within heart morphogenesis [genetic interaction: PMID 21715426]